Organism: Paraburkholderia phymatum (strain DSM 17167 / CIP 108236 / LMG 21445 / STM815) (Burkholderia phymatum)

Sub-pathway: (R)-pantoate from 3-methyl-2-oxobutanoate
Step 1 of 2: 3-methyl-2-oxobutanoate hydroxymethyltransferase, gene panB (Bphy_2494), UniProt B2JGD9, EC 2.1.2.11
  (6R)-5,10-methylene-5,6,7,8-tetrahydrofolate + 3-methyl-2-oxobutanoate + H2O = 2-dehydropantoate + (6S)-5,6,7,8-tetrahydrofolate [RHEA:11824]
  Cofactors: Mg(2+)
  Location: Cytoplasm
  Evidence for the pathway: by sequence model

Sub-pathway: beta-alanine from L-aspartate
Step 1 of 1: Aspartate 1-decarboxylase, gene panD (Bphy_2198), UniProt B2JEQ8, EC 4.1.1.11
  L-aspartate + H(+) = beta-alanine + CO2 [RHEA:19497]
  Cofactors: pyruvate
  Location: Cytoplasm
  Function: Catalyzes the pyruvoyl-dependent decarboxylation of aspartate to produce beta-alanine.
  Evidence for the pathway: by sequence model

Sub-pathway: (R)-pantothenate from (R)-pantoate and beta-alanine
Step 1 of 1: Pantothenate synthetase, gene panC (Bphy_2197), UniProt B2JEQ7, EC 6.3.2.1
  (R)-pantoate + beta-alanine + ATP = (R)-pantothenate + AMP + diphosphate + H(+) [RHEA:10912]
  Location: Cytoplasm
  Evidence for the pathway: by sequence model

Pathway: (R)-pantothenate biosynthesis (cofactor biosynthesis) in Paraburkholderia phymatum (strain DSM 17167 / CIP 108236 / LMG 21445 / STM815) (Burkholderia phymatum).
